Olfr787 (MGI:MGI:3030621)
Organism: Mus musculus
Type: Gene Ontology causal activity model

Annotated activities:
- Or6c5c acts causally upstream of or within sensory perception of smell [sequence alignment: PMID 14611657]
- Or6c5c acts causally upstream of or within G protein-coupled receptor signaling pathway [sequence alignment: PMID 14611657]
- Or6c5c has olfactory receptor activity [sequence alignment: PMID 14611657]
Other statements:
- Or6c5c (located in membrane) [sequence alignment: PMID 14611657]